mpzl3 (ZFIN:ZDB-GENE-040426-2197)
GO-CAM causal activity model. Organism: Danio rerio.

Annotated activities:
- mpzl3 has no recorded biological process [no data found: GO_REF:0000015]
- mpzl3 has protein binding [physical interaction: PMID 18296487]